Mpy16, Flavin-dependent halogenase (MITE MITE0000514; uniprot J7H1A1, genpept AFP87533.1)

Organism: Streptomyces sp. CNQ-418
Cluster: marinopyrrole A, marinopyrrole E, marinopyrrole D, marinopyrrole C (MIBiG BGC0001159)
Cofactors: FAD
Auxiliary enzymes: Mpy1 (Flavin reductase)
Mpy16 dichlorinates the carrier-bound substrate pyrrolyl-S-Mpy15 to 4,5-dichloro-pyrrolyl-S-Mpy15 which yields monodeoxypyoluteorin downstream, an intermediate in the marinopyrrole pathway.

Reaction 1: halogenation. Dichlorination of pyrrolyl-S-Mpy15 on position 4 and 5.
  *SC(=O)c1ccc[nH]1 => *SC(=O)c1cc(Cl)c(Cl)[nH]1 (Dichlorination of pyrrolyl-S-Mpy15 to 4,5-dichloro-pyrrolyl-S-Mpy15) [intermediate]
  reaction SMARTS: [#6:1]1:[#6:9]:[#7:8]:[#6:3](-[#6:4](=[#8:7])-[#16:5]-[*]):[#6:2]:1>>[#6:1]1(-[Cl]):[#6:9](-[Cl]):[#7:8]:[#6:3](-[#6:4](=[#8:7])-[#16:5]-[*]):[#6:2]:1
  evidence: Heterologous expression, Knock-out studies; doi:10.1021/ja305670f

References: doi:10.1021/ja305670f